1-methyltryptophan
Homo sapiens, Comparative Toxicogenomics Database, MeSH C525396

Interactions in context:
- 1-methyltryptophan inhibits the reaction [indeno(1,2,3-cd)pyrene results in increased expression of AHR protein] (PMID 35687267)
- 1-methyltryptophan inhibits the reaction [indeno(1,2,3-cd)pyrene results in increased expression of CCND1 protein] (PMID 35687267)
- 1-methyltryptophan inhibits the reaction [indeno(1,2,3-cd)pyrene results in increased expression of CYP1B1 protein] (PMID 35687267)
- 1-methyltryptophan inhibits the reaction [indeno(1,2,3-cd)pyrene results in increased expression of E2F1 protein] (PMID 35687267)
- 1-methyltryptophan inhibits the reaction [indeno(1,2,3-cd)pyrene results in increased expression of ETV6 protein] (PMID 35687267)
- 1-methyltryptophan inhibits the reaction [indeno(1,2,3-cd)pyrene results in increased expression of MKI67 protein] (PMID 35687267)
- 1-methyltryptophan inhibits the reaction [indeno(1,2,3-cd)pyrene results in increased expression of POU5F1 protein] (PMID 35687267)
- 1-methyltryptophan inhibits the reaction [indeno(1,2,3-cd)pyrene results in increased expression of RUNX1 protein] (PMID 35687267)
- 1-methyltryptophan inhibits the reaction [indeno(1,2,3-cd)pyrene results in increased expression of TDO2 protein] (PMID 35687267)

Effects on cell and tissue processes:
- 1-methyltryptophan inhibits the reaction [AHR protein promotes the reaction [indeno(1,2,3-cd)pyrene results in increased cell population proliferation]], in Cell Line, Tumor, Precursor Cells, B-Lymphoid (PMID 35687267)
- 1-methyltryptophan inhibits the reaction [AHR protein promotes the reaction [indeno(1,2,3-cd)pyrene results in increased tryptophan catabolic process to kynurenine]], in Cell Line, Tumor, Precursor Cells, B-Lymphoid (PMID 35687267)
